Equation: oleandomycin + ATP = oleandomycin 2'-O-phosphate + ADP + H(+)
Left side:
- oleandomycin [oleandomycin(1+)]: CHEBI:57933; formula C35H62NO12, charge 1; SMILES CO[C@H]1C[C@H](O[C@H]2[C@H](C)[C@@H](O[C@@H]3O[C@H](C)C[C@H]([NH+](C)C)[C@H]3O)[C@@H](C)C[C@@]3(CO3)C(=O)[C@H](C)[C@@H](O)[C@@H](C)[C@@H](C)OC(=O)[C@@H]2C)O[C@@H](C)[C@@H]1O
- ATP [ATP(4−)]: CHEBI:30616; formula C10H12N5O13P3, charge -4; SMILES Nc1ncnc2c1ncn2[C@@H]1O[C@H](COP(=O)([O-])OP(=O)([O-])OP(=O)([O-])[O-])[C@@H](O)[C@H]1O
Right side:
- oleandomycin 2'-O-phosphate [oleandomycin 2'-O-phosphate(1−)]: CHEBI:57607; formula C35H61NO15P, charge -1; SMILES CO[C@H]1C[C@H](O[C@H]2[C@H](C)[C@@H](O[C@@H]3O[C@H](C)C[C@H]([NH+](C)C)[C@H]3OP(=O)([O-])[O-])[C@@H](C)C[C@@]3(CO3)C(=O)[C@H](C)[C@@H](O)[C@@H](C)[C@@H](C)OC(=O)[C@@H]2C)O[C@@H](C)[C@@H]1O
- ADP [ADP(3−)]: CHEBI:456216; formula C10H12N5O10P2, charge -3; SMILES Nc1ncnc2c1ncn2[C@@H]1O[C@H](COP(=O)([O-])OP(=O)([O-])[O-])[C@@H](O)[C@H]1O
- H(+) [hydron]: CHEBI:15378; formula H, charge 1; SMILES [H+]
Reaction SMILES (left to right): CO[C@H]1C[C@H](O[C@H]2[C@H](C)[C@@H](O[C@@H]3O[C@H](C)C[C@H]([NH+](C)C)[C@H]3O)[C@@H](C)C[C@@]3(CO3)C(=O)[C@H](C)[C@@H](O)[C@@H](C)[C@@H](C)OC(=O)[C@@H]2C)O[C@@H](C)[C@@H]1O.NC1=NC=NC2=C1N=CN2[C@@H]1O[C@H](COP(=O)([O-])OP(=O)([O-])OP(=O)([O-])[O-])[C@@H](O)[C@H]1O>>CO[C@H]1C[C@H](O[C@H]2[C@H](C)[C@@H](O[C@@H]3O[C@H](C)C[C@H]([NH+](C)C)[C@H]3OP(=O)([O-])[O-])[C@@H](C)C[C@@]3(CO3)C(=O)[C@H](C)[C@@H](O)[C@@H](C)[C@@H](C)OC(=O)[C@@H]2C)O[C@@H](C)[C@@H]1O.NC1=NC=NC2=C1N=CN2[C@@H]1O[C@H](COP(=O)([O-])OP(=O)([O-])[O-])[C@@H](O)[C@H]1O.[H+]
Status: approved, chemically balanced.

Enzymes curated in Swiss-Prot (2 proteins, 2 organisms):
- Escherichia coli: mphA (Q47396; experimental; PMID:28416110, PMID:3042731)
- Escherichia coli O83:H1 (strain NRG 857C / AIEC): mphB (A0A0H3EUF3; curator inference; PMID:1330822, PMID:15033229)

Literature: PMID:3042731

Enzyme classification: EC 2.7.1.136, macrolide 2'-kinase
Gene Ontology function: GO:0050073 macrolide 2'-kinase activity
Cross-references: MetaCyc MACROLIDE-2-KINASE-RXN; KEGG R03780
Rhea entry RHEA:18333.
